Automatic matches of the figure's words to Homo sapiens gene names (unchecked): APP, OGT, OGA

Caption: Potential protective role of O-GlcNAcylation within the healthy brain, which may become deficient in the AD brain. Impairments in glucose utilization (perhaps by decreased cell-surface glucose transporters) as shown here would result in decreased flux down the hexosamine biosynthetic pathway (HBSP) and ultimately lead to decreased O-GlcNAc on tau, APP, and nicastrin (a non-catalytic component of the γ-secretase complex), which could result in the increased production of NFTs and amyloid plaques, the hallmark features of the AD brain. This figure is adapted from Ref. .
Paper: The Emerging Link between O-GlcNAc and Alzheimer Disease. Yanping Zhu, et al. J Biol Chem. 2014 Dec 12;289(50):34472-34481. PMC4263855, FIGURE 3
Pathway figure: Potential protective role of O-GlcNAcylation within the healthy brain, which may become deficient in the AD brain
